LINC01910 (Homo sapiens): relations recorded in Comparative Toxicogenomics Database

LINC01910 is affected by benzo[a]pyrene [PMID 30157460].